# hsa-miR-550b-2-5p

Organism: Homo sapiens
Source: miRTarBase
Content: experimentally tested microRNA to target interactions; genes are those of the organism named

Weak evidence from HITS-CLIP, PMID 19536157 (3):
EHHADH, TMEM151B, CDT1

Weak evidence from HITS-CLIP, PMID 23313552 (19):
LIMD1 ZYG11A ZNF749 DCAF7 FAM234B CHST6 ATP13A4 C5AR2 ZNF878 HAVCR1 B4GALT1 FAHD1 IRGQ NLRP9 ZNF101 NT5C2 PPIL6 ZNHIT6 ZBTB8B

Weak evidence from HITS-CLIP, PMID 23824327 (17):
ACAD8, ATG2A, BTG1, CHEK1, DYRK1A, KCNJ11, KNDC1, MED28, PCCB, PCP4L1, PDCL3, UBE2Z, UBXN7, UGGT1, XKR4, ZDHHC21, ZNF561

Weak evidence from HITS-CLIP, PMID 24906430 (1):
NOP14

Weak evidence from HITS-CLIP, PMID 27418678 (1):
- SSBP2 (single stranded DNA binding protein 2)

Weak evidence from PAR-CLIP, PMID 20371350 (2):
- PABPC4L (poly(A) binding protein cytoplasmic 4 like)
- PTBP2 (polypyrimidine tract binding protein 2)

Weak evidence from PAR-CLIP, PMID 21572407 (5):
HNRNPDL SLC71A3P GDE1 GON7 YIPF6

Weak evidence from PAR-CLIP, PMID 22012620 (4):
- SOX11 (SRY-box transcription factor 11)
- PSAPL1 (prosaposin like 1)
- TBL1XR1 (TBL1X/Y related 1)
- RNF6 (ring finger protein 6)

Weak evidence from PAR-CLIP, PMID 22100165 (3):
COXFA4P1, DENND4C, INSL4

Weak evidence from PAR-CLIP, PMID 22291592 (1):
- GLCCI1 (glucocorticoid induced 1)

Weak evidence from PAR-CLIP, PMID 23446348 (11):
HSPE1-MOB4, ABRAXAS1, TMEM59, EIF3F, KCNK6, KLHL15, CLK4, CDCA7, KIF1C, FOSL2, MOB4

Weak evidence from PAR-CLIP, PMID 23592263 (21):
ACTR1A, AHR, C3, CALM2, DNAL1, FKBP5, FZD6, KLF6, MARVELD2, MDM4, MRPS14, NT5C1B, NT5C1B-RDH14, NT5DC3, OTULINL, RAD51D, RBBP8, SGPP2, TG, TTLL1, YOD1

Weak evidence from PAR-CLIP, PMID 23708386 (1):
- NOL10 (nucleolar protein 10)

Weak evidence from PAR-CLIP, PMID 26701625 (18):
- ATG12 (autophagy related 12)
- ATP8B2 (ATPase phospholipid transporting 8B2)
- CBS (cystathionine beta-synthase)
- CD226 (CD226 molecule)
- CDCP1 (CUB domain containing protein 1)
- DCPS (decapping enzyme, scavenger)
- DDOST (dolichyl-diphosphooligosaccharide--protein glycosyltransferase non-catalytic subunit)
- GUF1 (GTP binding elongation factor GUF1)
- MTPAP (mitochondrial poly(A) polymerase)
- PCDHB16 (protocadherin beta 16)
- RPS6KB1 (ribosomal protein S6 kinase B1)
- SH3GL1 (SH3 domain containing GRB2 like 1, endophilin A2)
- SLC36A2 (solute carrier family 36 member 2)
- SLX4 (SLX4 structure-specific endonuclease subunit)
- SPEM1 (spermatid maturation 1)
- SRSF1 (serine and arginine rich splicing factor 1)
- WDR5B (WD repeat domain 5B)
- ZCCHC4 (zinc finger CCHC-type containing 4)

Weak evidence from PAR-CLIP, PMID 27292025 (21):
- RESF1 (retroelement silencing factor 1)
- FYTTD1 (forty-two-three domain containing 1)
- GLB1L3 (galactosidase beta 1 like 3)
- C1GALT1C1 (C1GALT1 specific chaperone 1)
- SMIM19 (small integral membrane protein 19)
- RILPL1 (Rab interacting lysosomal protein like 1)
- OCIAD2 (OCIA domain containing 2)
- ZNF394 (zinc finger protein 394)
- APOBEC3F (apolipoprotein B mRNA editing enzyme catalytic subunit 3F)
- NAA30 (N-alpha-acetyltransferase 30, NatC catalytic subunit)
- STYX (serine/threonine/tyrosine interacting protein)
- HMGN2 (high mobility group nucleosomal binding domain 2)
- ATF7IP (activating transcription factor 7 interacting protein)
- ZNF70 (zinc finger protein 70)
- SCRG1 (stimulator of chondrogenesis 1)
- MOCS3 (molybdenum cofactor synthesis 3)
- IBA57 (iron-sulfur cluster assembly factor IBA57)
- LRRD1 (leucine rich repeats and death domain containing 1)
- ERCC1 (ERCC excision repair 1, endonuclease non-catalytic subunit)
- KLF2 (KLF transcription factor 2)
- SLC12A8 (solute carrier family 12 member 8)
